Decrease, circulating testosterone levels leads to Decreased sperm quantity or quality in the adult, Decreased fertility
Key event relationship 3225, AOP-Wiki
Upstream event: Decrease, circulating testosterone levels
Downstream event: Decreased sperm quantity or quality in the adult, Decreased fertility

Part of:
- Glucocorticoid Receptor (GR) Mediated Adult Leydig Cell Dysfunction Leading to Decreased Male Fertility (AOP 64)